Organism: Methanosphaerula palustris (strain ATCC BAA-1556 / DSM 19958 / E1-9c)

Sub-pathway: CTP from UDP
Step 2 of 2: CTP synthase, gene pyrG (Mpal_0070), UniProt B8GIB3, EC 6.3.4.2
  UTP + L-glutamine + ATP + H2O = CTP + L-glutamate + ADP + phosphate + 2 H(+) [RHEA:26426]
  L-glutamine + H2O = L-glutamate + NH4(+) [RHEA:15889]
  UTP + NH4(+) + ATP = CTP + ADP + phosphate + 2 H(+) [RHEA:16597]
  Regulation: Allosterically activated by GTP, when glutamine is the substrate; GTP has no effect on the reaction when ammonia is the substrate. The allosteric effector GTP functions by stabilizing the protein conformation that binds the tetrahedral intermediate(s) formed during glutamine hydrolysis. Inhibited by the product CTP, via allosteric rather than competitive inhibition.
  Evidence for the pathway: by sequence model

Pathway: CTP biosynthesis via de novo pathway (pyrimidine metabolism) in Methanosphaerula palustris (strain ATCC BAA-1556 / DSM 19958 / E1-9c).
